Transport, extracellular in Homo sapiens (part 3 of 15)
Subsystem of Recon3D, a genome-scale metabolic model of Homo sapiens. It holds 2651 reactions and 291 genes.

307. Amino Acid-Polyamine-Organocation (APC) TCDB:2.A.3.8.1
   L-Alanine [extracellular space] + L-Homoserine [cytosol] <-> L-Alanine [cytosol] + L-Homoserine [extracellular space]
   Genes: SLC7A5

308. Y+LAT2 Utilized transport
   L-Alanine [cytosol] + Glycine [extracellular space] + Sodium [extracellular space] -> L-Alanine [extracellular space] + Glycine [cytosol] + Sodium [cytosol]
   Genes: SLC7A6

309. L-alanine/L-glutamine Na-dependent exchange (Ala-L in)
   L-Alanine [extracellular space] + L-Glutamine [cytosol] + Sodium [extracellular space] -> L-Alanine [cytosol] + L-Glutamine [extracellular space] + Sodium [cytosol]
   Genes: SLC1A5

310. Y+LAT2 Utilized transport
   L-Alanine [cytosol] + L-Methionine [extracellular space] + Sodium [extracellular space] -> L-Alanine [extracellular space] + L-Methionine [cytosol] + Sodium [cytosol]
   Genes: SLC7A6

311. Alanine-Sodium symporter
   L-Alanine [extracellular space] + Sodium [extracellular space] -> L-Alanine [cytosol] + Sodium [cytosol]
   Genes: SLC38A2 or SLC7A2 or SLC6A14 or SLC7A1 or SLC38A1 or SLC38A4 or SLC7A3 or (SLC6A19 and CLTRN) or (SLC6A19 and ACE2)

312. Y+LAT2 Utilized transport
   L-Alanine [cytosol] + L-Leucine [extracellular space] + Sodium [extracellular space] -> L-Alanine [extracellular space] + L-Leucine [cytosol] + Sodium [cytosol]
   Genes: SLC7A6

313. Transport of L-Alanine into the intestinal cells by ATB0 transporter
   L-Alanine [extracellular space] + Chloride [extracellular space] + 2 Sodium [extracellular space] -> L-Alanine [cytosol] + Chloride [cytosol] + 2 Sodium [cytosol]
   Genes: SLC6A14

314. Y+LAT2 Utilized transport
   L-Alanine [cytosol] + L-Homoserine [extracellular space] + Sodium [extracellular space] -> L-Alanine [extracellular space] + L-Homoserine [cytosol] + Sodium [cytosol]
   Genes: SLC7A6

315. Y+LAT2 Utilized transport
   L-Alanine [extracellular space] + Glycine [cytosol] + Sodium [extracellular space] -> L-Alanine [cytosol] + Glycine [extracellular space] + Sodium [cytosol]
   Genes: SLC7A6

316. Amino Acid-Polyamine-Organocation (APC) TCDB:2.A.3.8.15
   L-Alanine [cytosol] + L-Lysine [extracellular space] -> L-Alanine [extracellular space] + L-Lysine [cytosol]
   Genes: SLC7A9

317. Y+LAT2 Utilized transport
   L-Alanine [extracellular space] + L-Methionine [cytosol] + Sodium [extracellular space] -> L-Alanine [cytosol] + L-Methionine [extracellular space] + Sodium [cytosol]
   Genes: SLC7A6

318. Amino Acid-Polyamine-Organocation (APC) TCDB:2.A.3.8.15
   L-Alanine [cytosol] + L-Arginine [extracellular space] -> L-Alanine [extracellular space] + L-Arginine [cytosol]
   Genes: SLC7A9

319. Y+LAT2 Utilized transport
   L-Alanine [extracellular space] + Sodium [extracellular space] + L-Tryptophan [cytosol] -> L-Alanine [cytosol] + Sodium [cytosol] + L-Tryptophan [extracellular space]
   Genes: SLC7A6

320. Amino Acid-Polyamine-Organocation (APC) TCDB:2.A.3.8.15
   L-Alanine [cytosol] + L-Citrulline [extracellular space] -> L-Alanine [extracellular space] + L-Citrulline [cytosol]
   Genes: SLC7A9

321. Y+LAT2 Utilized transport
   L-Alanine [extracellular space] + L-Leucine [cytosol] + Sodium [extracellular space] -> L-Alanine [cytosol] + L-Leucine [extracellular space] + Sodium [cytosol]
   Genes: SLC7A6

322. Amino Acid-Polyamine-Organocation (APC) TCDB:2.A.3.8.1
   L-Glutamine [extracellular space] + L-Leucine [cytosol] <-> L-Glutamine [cytosol] + L-Leucine [extracellular space]
   Genes: SLC7A5

323. L-glutamine/L-asparagine Na-dependent exchange (Asn-L in)
   L-Asparagine [extracellular space] + L-Glutamine [cytosol] + Sodium [extracellular space] -> L-Asparagine [cytosol] + L-Glutamine [extracellular space] + Sodium [cytosol]
   Genes: SLC1A5

324. L-cysteine/L-asparagine Na-dependent exchange (Cys-L in)
   L-Asparagine [cytosol] + L-Cysteine [extracellular space] + Sodium [extracellular space] -> L-Asparagine [extracellular space] + L-Cysteine [cytosol] + Sodium [cytosol]
   Genes: SLC1A5

325. L-cysteine/L-asparagine Na-dependent exchange (Asn-L in)
   L-Asparagine [extracellular space] + L-Cysteine [cytosol] + Sodium [extracellular space] -> L-Asparagine [cytosol] + L-Cysteine [extracellular space] + Sodium [cytosol]
   Genes: SLC1A5

326. L-glutamine/L-asparagine Na-dependent exchange (Gln-L in)
   L-Asparagine [cytosol] + L-Glutamine [extracellular space] + Sodium [extracellular space] -> L-Asparagine [extracellular space] + L-Glutamine [cytosol] + Sodium [cytosol]
   Genes: SLC1A5

327. L-asparagine transport in via sodium symport
   L-Asparagine [extracellular space] + Sodium [extracellular space] -> L-Asparagine [cytosol] + Sodium [cytosol]
   Genes: SLC38A1 or SLC6A14 or SLC38A2 or SLC38A4 or (SLC6A19 and CLTRN) or (SLC6A19 and ACE2)

328. L-serine/L-asparagine Na-dependent exchange (Ser-L in)
   L-Asparagine [cytosol] + Sodium [extracellular space] + L-Serine [extracellular space] -> L-Asparagine [extracellular space] + Sodium [cytosol] + L-Serine [cytosol]
   Genes: SLC1A5

329. Amino Acid-Polyamine-Organocation (APC) TCDB:2.A.3.8.1
   L-Asparagine [cytosol] + Glycine [extracellular space] <-> L-Asparagine [extracellular space] + Glycine [cytosol]
   Genes: SLC7A5

330. Amino Acid-Polyamine-Organocation (APC) TCDB:2.A.3.8.1
   L-Asparagine [cytosol] + L-Methionine [extracellular space] <-> L-Asparagine [extracellular space] + L-Methionine [cytosol]
   Genes: SLC7A5

331. Amino Acid-Polyamine-Organocation (APC) TCDB:2.A.3.8.1
   L-Asparagine [cytosol] + L-Tryptophan [extracellular space] <-> L-Asparagine [extracellular space] + L-Tryptophan [cytosol]
   Genes: SLC7A5

332. Transport of L-Asparagine into the cell and efflux of L-Phenylalanine out of the cell by LAT2 on the basolateral surfaces of kidney and intestine and Amino Acid-Polyamine-Organocation (APC) TCDB:2.A.3.8.1
   L-Asparagine [extracellular space] + L-Phenylalanine [cytosol] <-> L-Asparagine [cytosol] + L-Phenylalanine [extracellular space]
   Genes: SLC7A5

333. Amino Acid-Polyamine-Organocation (APC) TCDB:2.A.3.8.1
   L-Asparagine [cytosol] + L-Tyrosine [extracellular space] <-> L-Asparagine [extracellular space] + L-Tyrosine [cytosol]
   Genes: SLC7A5

334. Amino Acid-Polyamine-Organocation (APC) TCDB:2.A.3.8.1
   L-Asparagine [cytosol] + L-Cysteine [extracellular space] <-> L-Asparagine [extracellular space] + L-Cysteine [cytosol]
   Genes: SLC7A5

335. Amino Acid-Polyamine-Organocation (APC) TCDB:2.A.3.8.1
   L-Asparagine [cytosol] + L-Proline [extracellular space] <-> L-Asparagine [extracellular space] + L-Proline [cytosol]
   Genes: SLC7A5

336. Y+LAT2 Utilized transport
   L-Asparagine [extracellular space] + Glycine [cytosol] + Sodium [extracellular space] -> L-Asparagine [cytosol] + Glycine [extracellular space] + Sodium [cytosol]
   Genes: SLC7A6

337. Y+LAT2 Utilized transport
   L-Asparagine [cytosol] + L-Leucine [extracellular space] + Sodium [extracellular space] -> L-Asparagine [extracellular space] + L-Leucine [cytosol] + Sodium [cytosol]
   Genes: SLC7A6

338. Y+LAT2 Utilized transport
   L-Asparagine [extracellular space] + L-Methionine [cytosol] + Sodium [extracellular space] -> L-Asparagine [cytosol] + L-Methionine [extracellular space] + Sodium [cytosol]
   Genes: SLC7A6

339. Y+LAT2 Utilized transport
   L-Asparagine [cytosol] + Sodium [extracellular space] + L-Proline [extracellular space] -> L-Asparagine [extracellular space] + Sodium [cytosol] + L-Proline [cytosol]
   Genes: SLC7A6

340. Y+LAT2 Utilized transport
   L-Asparagine [extracellular space] + Sodium [extracellular space] + L-Tryptophan [cytosol] -> L-Asparagine [cytosol] + Sodium [cytosol] + L-Tryptophan [extracellular space]
   Genes: SLC7A6

341. Y+LAT2 Utilized transport
   L-Asparagine [cytosol] + L-Homoserine [extracellular space] + Sodium [extracellular space] -> L-Asparagine [extracellular space] + L-Homoserine [cytosol] + Sodium [cytosol]
   Genes: SLC7A6

342. Y+LAT2 Utilized transport
   L-Asparagine [extracellular space] + L-Leucine [cytosol] + Sodium [extracellular space] -> L-Asparagine [cytosol] + L-Leucine [extracellular space] + Sodium [cytosol]
   Genes: SLC7A6

343. Y+LAT2 Utilized transport
   L-Asparagine [cytosol] + L-Isoleucine [extracellular space] + Sodium [extracellular space] -> L-Asparagine [extracellular space] + L-Isoleucine [cytosol] + Sodium [cytosol]
   Genes: SLC7A6

344. Y+LAT2 Utilized transport
   L-Asparagine [extracellular space] + Sodium [extracellular space] + L-Proline [cytosol] -> L-Asparagine [cytosol] + Sodium [cytosol] + L-Proline [extracellular space]
   Genes: SLC7A6

345. Amino Acid-Polyamine-Organocation (APC) TCDB:2.A.3.8.15
   L-Asparagine [cytosol] + L-Lysine [extracellular space] -> L-Asparagine [extracellular space] + L-Lysine [cytosol]
   Genes: SLC7A9

346. Y+LAT2 Utilized transport
   L-Asparagine [extracellular space] + Sodium [extracellular space] + L-Valine [cytosol] -> L-Asparagine [cytosol] + Sodium [cytosol] + L-Valine [extracellular space]
   Genes: SLC7A6

347. Amino Acid-Polyamine-Organocation (APC) TCDB:2.A.3.8.15
   L-Asparagine [cytosol] + Ornithine [extracellular space] -> L-Asparagine [extracellular space] + Ornithine [cytosol]
   Genes: SLC7A9

348. Y+LAT2 Utilized transport
   L-Asparagine [extracellular space] + L-Isoleucine [cytosol] + Sodium [extracellular space] -> L-Asparagine [cytosol] + L-Isoleucine [extracellular space] + Sodium [cytosol]
   Genes: SLC7A6

349. Amino Acid-Polyamine-Organocation (APC) TCDB:2.A.3.8.15
   L-Asparagine [cytosol] + L-Histidine [extracellular space] -> L-Asparagine [extracellular space] + L-Histidine [cytosol]
   Genes: SLC7A9

350. Y+LAT2 Utilized transport
   L-Asparagine [extracellular space] + L-Lysine [cytosol] + Sodium [extracellular space] -> L-Asparagine [cytosol] + L-Lysine [extracellular space] + Sodium [cytosol]
   Genes: SLC7A6

351. Amino Acid-Polyamine-Organocation (APC) TCDB:2.A.3.8.15
   L-Asparagine [cytosol] + L-Citrulline [extracellular space] -> L-Asparagine [extracellular space] + L-Citrulline [cytosol]
   Genes: SLC7A9

352. Y+LAT2 Utilized transport
   L-Asparagine [extracellular space] + L-Histidine [cytosol] + Sodium [extracellular space] -> L-Asparagine [cytosol] + L-Histidine [extracellular space] + Sodium [cytosol]
   Genes: SLC7A6

353. Major Facilitator(MFS) TCDB:2.A.1.44.1
   L-Asparagine [extracellular space] <-> L-Asparagine [cytosol]
   Genes: SLC43A1

354. Asparagine transport (Na, H coupled)
   L-Asparagine [extracellular space] + H+ [cytosol] + 2 Sodium [extracellular space] <-> L-Asparagine [cytosol] + H+ [extracellular space] + 2 Sodium [cytosol]
   Genes: SLC38A5 or SLC38A3

355. L-threonine/L-asparagine Na-dependent exchange (Thr-L in)
   L-Asparagine [cytosol] + Sodium [extracellular space] + L-Threonine [extracellular space] -> L-Asparagine [extracellular space] + Sodium [cytosol] + L-Threonine [cytosol]
   Genes: SLC1A5

356. Transport of L-Asparagine into the intestinal cells by ATB0 transporter
   L-Asparagine [extracellular space] + Chloride [extracellular space] + 2 Sodium [extracellular space] -> L-Asparagine [cytosol] + Chloride [cytosol] + 2 Sodium [cytosol]
   Genes: SLC6A14

357. Amino Acid-Polyamine-Organocation (APC) TCDB:2.A.3.8.1
   L-Asparagine [cytosol] + L-Glutamine [extracellular space] <-> L-Asparagine [extracellular space] + L-Glutamine [cytosol]
   Genes: SLC7A5

358. L-serine/L-asparagine Na-dependent exchange (Asn-L in)
   L-Asparagine [extracellular space] + Sodium [extracellular space] + L-Serine [cytosol] -> L-Asparagine [cytosol] + Sodium [cytosol] + L-Serine [extracellular space]
   Genes: SLC1A5

359. Amino Acid-Polyamine-Organocation (APC) TCDB:2.A.3.8.1
   L-Asparagine [cytosol] + L-Serine [extracellular space] <-> L-Asparagine [extracellular space] + L-Serine [cytosol]
   Genes: SLC7A5

360. L-threonine/L-asparagine Na-dependent exchange (Asn-L in)
   L-Asparagine [extracellular space] + Sodium [extracellular space] + L-Threonine [cytosol] -> L-Asparagine [cytosol] + Sodium [cytosol] + L-Threonine [extracellular space]
   Genes: SLC1A5

361. Amino Acid-Polyamine-Organocation (APC) TCDB:2.A.3.8.1
   L-Asparagine [cytosol] + L-Leucine [extracellular space] <-> L-Asparagine [extracellular space] + L-Leucine [cytosol]
   Genes: SLC7A5

362. Amino Acid-Polyamine-Organocation (APC) TCDB:2.A.3.8.1
   L-Asparagine [extracellular space] + L-Valine [cytosol] <-> L-Asparagine [cytosol] + L-Valine [extracellular space]
   Genes: SLC7A5

363. Amino Acid-Polyamine-Organocation (APC) TCDB:2.A.3.8.1
   L-Asparagine [extracellular space] + L-Threonine [cytosol] <-> L-Asparagine [cytosol] + L-Threonine [extracellular space]
   Genes: SLC7A5

364. Amino Acid-Polyamine-Organocation (APC) TCDB:2.A.3.8.1
   L-Asparagine [extracellular space] + L-Homoserine [cytosol] <-> L-Asparagine [cytosol] + L-Homoserine [extracellular space]
   Genes: SLC7A5

365. Amino Acid-Polyamine-Organocation (APC) TCDB:2.A.3.8.1
   L-Asparagine [extracellular space] + L-Isoleucine [cytosol] <-> L-Asparagine [cytosol] + L-Isoleucine [extracellular space]
   Genes: SLC7A5

366. Y+LAT2 Utilized transport
   L-Asparagine [cytosol] + Glycine [extracellular space] + Sodium [extracellular space] -> L-Asparagine [extracellular space] + Glycine [cytosol] + Sodium [cytosol]
   Genes: SLC7A6

367. Y+LAT2 Utilized transport
   L-Asparagine [extracellular space] + Sodium [extracellular space] + L-Phenylalanine [cytosol] -> L-Asparagine [cytosol] + Sodium [cytosol] + L-Phenylalanine [extracellular space]
   Genes: SLC7A6

368. Y+LAT2 Utilized transport
   L-Asparagine [cytosol] + L-Methionine [extracellular space] + Sodium [extracellular space] -> L-Asparagine [extracellular space] + L-Methionine [cytosol] + Sodium [cytosol]
   Genes: SLC7A6

369. Y+LAT2 Utilized transport
   L-Asparagine [extracellular space] + Sodium [extracellular space] + L-Tyrosine [cytosol] -> L-Asparagine [cytosol] + Sodium [cytosol] + L-Tyrosine [extracellular space]
   Genes: SLC7A6

370. Y+LAT2 Utilized transport
   L-Asparagine [cytosol] + Sodium [extracellular space] + L-Tryptophan [extracellular space] -> L-Asparagine [extracellular space] + Sodium [cytosol] + L-Tryptophan [cytosol]
   Genes: SLC7A6

371. Y+LAT2 Utilized transport
   L-Asparagine [extracellular space] + L-Homoserine [cytosol] + Sodium [extracellular space] -> L-Asparagine [cytosol] + L-Homoserine [extracellular space] + Sodium [cytosol]
   Genes: SLC7A6

372. Y+LAT2 Utilized transport
   L-Asparagine [cytosol] + Sodium [extracellular space] + L-Phenylalanine [extracellular space] -> L-Asparagine [extracellular space] + Sodium [cytosol] + L-Phenylalanine [cytosol]
   Genes: SLC7A6

373. Y+LAT2 Utilized transport
   L-Arginine [cytosol] + L-Asparagine [extracellular space] + Sodium [extracellular space] -> L-Arginine [extracellular space] + L-Asparagine [cytosol] + Sodium [cytosol]
   Genes: SLC7A6

374. Arginine/Lysine exchanger (Arg in)
   L-Arginine [extracellular space] + L-Lysine [cytosol] -> L-Arginine [cytosol] + L-Lysine [extracellular space]
   Genes: SLC7A6 and SLC3A2

375. Y+LAT2 Utilized transport
   L-Arginine [cytosol] + Sodium [extracellular space] + L-Serine [extracellular space] -> L-Arginine [extracellular space] + Sodium [cytosol] + L-Serine [cytosol]
   Genes: SLC7A6

376. L-arginine transport in via sodium symport
   L-Arginine [extracellular space] + Sodium [extracellular space] -> L-Arginine [cytosol] + Sodium [cytosol]
   Genes: SLC6A14

377. Y+LAT2 Utilized transport
   L-Arginine [cytosol] + Sodium [extracellular space] + L-Tyrosine [extracellular space] -> L-Arginine [extracellular space] + Sodium [cytosol] + L-Tyrosine [cytosol]
   Genes: SLC7A6

378. Amino Acid-Polyamine-Organocation (APC) TCDB:2.A.3.8.15
   L-Arginine [extracellular space] + L-Serine [cytosol] -> L-Arginine [cytosol] + L-Serine [extracellular space]
   Genes: SLC7A9

379. Y+LAT2 Utilized transport
   L-Arginine [cytosol] + Sodium [extracellular space] + L-Proline [extracellular space] -> L-Arginine [extracellular space] + Sodium [cytosol] + L-Proline [cytosol]
   Genes: SLC7A6

380. Amino Acid-Polyamine-Organocation (APC) TCDB:2.A.3.8.15
   L-Arginine [extracellular space] + L-Tryptophan [cytosol] -> L-Arginine [cytosol] + L-Tryptophan [extracellular space]
   Genes: SLC7A9

381. Y+LAT2 Utilized transport
   L-Arginine [cytosol] + L-Homoserine [extracellular space] + Sodium [extracellular space] -> L-Arginine [extracellular space] + L-Homoserine [cytosol] + Sodium [cytosol]
   Genes: SLC7A6

382. Amino Acid-Polyamine-Organocation (APC) TCDB:2.A.3.8.15
   L-Arginine [extracellular space] + L-Phenylalanine [cytosol] -> L-Arginine [cytosol] + L-Phenylalanine [extracellular space]
   Genes: SLC7A9

383. Transport of L-Histidine by y+LAT1 or y+LAT2 transporters in small intestine and kidney
   L-Arginine [cytosol] + L-Histidine [extracellular space] + Sodium [extracellular space] -> L-Arginine [extracellular space] + L-Histidine [cytosol] + Sodium [cytosol]
   Genes: (SLC3A2 and SLC7A6) or (SLC7A7 and SLC3A2)

384. Amino Acid-Polyamine-Organocation (APC) TCDB:2.A.3.8.15
   L-Arginine [extracellular space] + L-Cysteine [cytosol] -> L-Arginine [cytosol] + L-Cysteine [extracellular space]
   Genes: SLC7A9

385. Transport of Phenylalanine by y+LAT1 or y+LAT2 with co-transporter of h in small intestine and kidney
   L-Arginine [cytosol] + H+ [extracellular space] + L-Phenylalanine [extracellular space] -> L-Arginine [extracellular space] + H+ [cytosol] + L-Phenylalanine [cytosol]
   Genes: (SLC3A2 and SLC7A6) or (SLC7A7 and SLC3A2)

386. Amino Acid-Polyamine-Organocation (APC) TCDB:2.A.3.8.15
   L-Arginine [extracellular space] + L-Leucine [cytosol] -> L-Arginine [cytosol] + L-Leucine [extracellular space]
   Genes: SLC7A9

387. ARGtiDF
   L-Arginine [extracellular space] <-> L-Arginine [cytosol]
   Genes: SLC7A1 or SLC7A2 or SLC7A3

388. Arginine/ornithine antiporter
   L-Arginine [extracellular space] + Ornithine [cytosol] <-> L-Arginine [cytosol] + Ornithine [extracellular space]
   Genes: SLC7A6

389. Transport of Glutamine by y+LAT1 or y+LAT2 with co-transporter of h in small intestine and kidney
   L-Arginine [cytosol] + L-Glutamine [extracellular space] + H+ [extracellular space] -> L-Arginine [extracellular space] + L-Glutamine [cytosol] + H+ [cytosol]
   Genes: (SLC3A2 and SLC7A6) or (SLC7A7 and SLC3A2)

390. Amino Acid-Polyamine-Organocation (APC) TCDB:2.A.3.8.15
   L-Arginine [extracellular space] + L-Proline [cytosol] -> L-Arginine [cytosol] + L-Proline [extracellular space]
   Genes: SLC7A9

391. Transport of Histidine by y+LAT1 or y+LAT2 with co-transporter of h in small intestine and kidney
   L-Arginine [cytosol] + H+ [extracellular space] + L-Histidine [extracellular space] -> L-Arginine [extracellular space] + H+ [cytosol] + L-Histidine [cytosol]
   Genes: (SLC3A2 and SLC7A6) or (SLC7A7 and SLC3A2)

392. Amino Acid-Polyamine-Organocation (APC) TCDB:2.A.3.8.15
   L-Arginine [extracellular space] + L-Threonine [cytosol] -> L-Arginine [cytosol] + L-Threonine [extracellular space]
   Genes: SLC7A9

393. Transport of Leucine by y+LAT1 or y+LAT2 with co-transporter of h in small intestine and kidney
   L-Arginine [cytosol] + H+ [extracellular space] + L-Leucine [extracellular space] -> L-Arginine [extracellular space] + H+ [cytosol] + L-Leucine [cytosol]
   Genes: (SLC3A2 and SLC7A6) or (SLC7A7 and SLC3A2)

394. Amino Acid-Polyamine-Organocation (APC) TCDB:2.A.3.8.15
   L-Arginine [extracellular space] + L-Isoleucine [cytosol] -> L-Arginine [cytosol] + L-Isoleucine [extracellular space]
   Genes: SLC7A9

395. Transport of Methionine by y+LAT1 or y+LAT2 with co-transporter of h in small intestine and kidney
   L-Arginine [cytosol] + H+ [extracellular space] + L-Methionine [extracellular space] -> L-Arginine [extracellular space] + H+ [cytosol] + L-Methionine [cytosol]
   Genes: (SLC3A2 and SLC7A6) or (SLC7A7 and SLC3A2)

396. Transport of L-Arginine into the intestinal cells by ATB0 transporter
   L-Arginine [extracellular space] + Chloride [extracellular space] + 2 Sodium [extracellular space] -> L-Arginine [cytosol] + Chloride [cytosol] + 2 Sodium [cytosol]
   Genes: SLC6A14

397. Y+LAT2 Utilized transport
   L-Arginine [extracellular space] + L-Histidine [cytosol] <-> L-Arginine [cytosol] + L-Histidine [extracellular space]
   Genes: SLC7A6

398. Y+LAT2 Utilized transport
   L-Arginine [extracellular space] + L-Citrulline [cytosol] <-> L-Arginine [cytosol] + L-Citrulline [extracellular space]
   Genes: SLC7A6

399. Y+LAT2 Utilized transport
   L-Arginine [cytosol] + Glycine [extracellular space] + Sodium [extracellular space] -> L-Arginine [extracellular space] + Glycine [cytosol] + Sodium [cytosol]
   Genes: SLC7A6

400. Putrescine Export via Putrescine/Arginine Exchanger
   L-Arginine [extracellular space] + Putrescine [cytosol] -> L-Arginine [cytosol] + Putrescine [extracellular space]
   Genes: SLC3A2 and SLC7A7

401. Y+LAT2 Utilized transport
   L-Arginine [cytosol] + L-Glutamine [extracellular space] + Sodium [extracellular space] -> L-Arginine [extracellular space] + L-Glutamine [cytosol] + Sodium [cytosol]
   Genes: SLC7A6

402. Transport by Y+Lat-2 into Extracellular Space
   N1-Acetylspermidine [cytosol] + L-Arginine [extracellular space] -> N1-Acetylspermidine [extracellular space] + L-Arginine [cytosol]
   Genes: SLC7A6 and SLC3A2

403. Y+LAT2 Utilized transport
   L-Arginine [cytosol] + L-Methionine [extracellular space] + Sodium [extracellular space] -> L-Arginine [extracellular space] + L-Methionine [cytosol] + Sodium [cytosol]
   Genes: SLC7A6

404. Amino Acid-Polyamine-Organocation (APC) TCDB:2.A.3.8.15
   L-Arginine [extracellular space] + Glycine [cytosol] -> L-Arginine [cytosol] + Glycine [extracellular space]
   Genes: SLC7A9

405. Y+LAT2 Utilized transport
   L-Arginine [cytosol] + Sodium [extracellular space] + L-Tryptophan [extracellular space] -> L-Arginine [extracellular space] + Sodium [cytosol] + L-Tryptophan [cytosol]
   Genes: SLC7A6

406. Amino Acid-Polyamine-Organocation (APC) TCDB:2.A.3.8.15
   L-Arginine [extracellular space] + L-Glutamine [cytosol] -> L-Arginine [cytosol] + L-Glutamine [extracellular space]
   Genes: SLC7A9

407. Y+LAT2 Utilized transport
   L-Arginine [cytosol] + Sodium [extracellular space] + L-Phenylalanine [extracellular space] -> L-Arginine [extracellular space] + Sodium [cytosol] + L-Phenylalanine [cytosol]
   Genes: SLC7A6

408. Amino Acid-Polyamine-Organocation (APC) TCDB:2.A.3.8.15
   L-Arginine [extracellular space] + L-Methionine [cytosol] -> L-Arginine [cytosol] + L-Methionine [extracellular space]
   Genes: SLC7A9

409. Y+LAT2 Utilized transport
   L-Arginine [cytosol] + L-Cysteine [extracellular space] + Sodium [extracellular space] -> L-Arginine [extracellular space] + L-Cysteine [cytosol] + Sodium [cytosol]
   Genes: SLC7A6

410. Amino Acid-Polyamine-Organocation (APC) TCDB:2.A.3.8.15
   L-Arginine [extracellular space] + L-Tyrosine [cytosol] -> L-Arginine [cytosol] + L-Tyrosine [extracellular space]
   Genes: SLC7A9

411. Y+LAT2 Utilized transport
   L-Arginine [cytosol] + L-Leucine [extracellular space] + Sodium [extracellular space] -> L-Arginine [extracellular space] + L-Leucine [cytosol] + Sodium [cytosol]
   Genes: SLC7A6

412. Amino Acid-Polyamine-Organocation (APC) TCDB:2.A.3.8.15
   L-Arginine [extracellular space] + L-Asparagine [cytosol] -> L-Arginine [cytosol] + L-Asparagine [extracellular space]
   Genes: SLC7A9

413. Y+LAT2 Utilized transport
   L-Arginine [cytosol] + Sodium [extracellular space] + L-Valine [extracellular space] -> L-Arginine [extracellular space] + Sodium [cytosol] + L-Valine [cytosol]
   Genes: SLC7A6

414. Amino Acid-Polyamine-Organocation (APC) TCDB:2.A.3.8.15
   L-Arginine [extracellular space] + L-Valine [cytosol] -> L-Arginine [cytosol] + L-Valine [extracellular space]
   Genes: SLC7A9

415. Y+LAT2 Utilized transport
   L-Arginine [cytosol] + Sodium [extracellular space] + L-Threonine [extracellular space] -> L-Arginine [extracellular space] + Sodium [cytosol] + L-Threonine [cytosol]
   Genes: SLC7A6

416. Amino Acid-Polyamine-Organocation (APC) TCDB:2.A.3.8.15
   L-Arginine [extracellular space] + L-Homoserine [cytosol] -> L-Arginine [cytosol] + L-Homoserine [extracellular space]
   Genes: SLC7A9

417. Y+LAT2 Utilized transport
   L-Arginine [cytosol] + L-Isoleucine [extracellular space] + Sodium [extracellular space] -> L-Arginine [extracellular space] + L-Isoleucine [cytosol] + Sodium [cytosol]
   Genes: SLC7A6

418. Arginine Transport by B0At3
   L-Arginine [extracellular space] + Chloride [extracellular space] + Sodium [extracellular space] -> L-Arginine [cytosol] + Chloride [cytosol] + Sodium [cytosol]
   Genes: SLC6A18 and CLTRN

419. 3-Methyl-Crotonyl-Glycine Transport, Extracellular
   3-methylcrotonoylglycine [cytosol] + Chloride [cytosol] + 3 Sodium [cytosol] <-> 3-methylcrotonoylglycine [extracellular space] + Chloride [extracellular space] + 3 Sodium [extracellular space]
   Genes: SLC6A5

420. Transport of L-Glutamine into the intestinal cells by ATB0 transporter
   Chloride [extracellular space] + L-Glutamine [extracellular space] + 2 Sodium [extracellular space] -> Chloride [cytosol] + L-Glutamine [cytosol] + 2 Sodium [cytosol]
   Genes: SLC6A14

421. L-threonine/L-glutamine Na-dependent exchange (Thr-L in)
   L-Glutamine [cytosol] + Sodium [extracellular space] + L-Threonine [extracellular space] -> L-Glutamine [extracellular space] + Sodium [cytosol] + L-Threonine [cytosol]
   Genes: SLC1A5

422. L-cysteine/L-glutamine Na-dependent exchange (Gln-L in)
   L-Cysteine [cytosol] + L-Glutamine [extracellular space] + Sodium [extracellular space] -> L-Cysteine [extracellular space] + L-Glutamine [cytosol] + Sodium [cytosol]
   Genes: SLC1A5

423. L-cysteine/glycine exchanger
   L-Cysteine [cytosol] + Glycine [extracellular space] <-> L-Cysteine [extracellular space] + Glycine [cytosol]
   Genes: (SLC3A2 and SLC7A8) or (SLC3A2 and SLC7A8) or (SLC7A10 and SLC3A2)

424. L-serine/L-cysteine Na-dependent exchange (Cys-L in)
   L-Cysteine [extracellular space] + Sodium [extracellular space] + L-Serine [cytosol] -> L-Cysteine [cytosol] + Sodium [cytosol] + L-Serine [extracellular space]
   Genes: SLC1A4 or SLC1A5

425. L-cysteine transport via diffusion (extracellular to cytosol)
   L-Cysteine [extracellular space] <-> L-Cysteine [cytosol]
   Genes: SLC43A2

426. L-cysteine/L-threonine Na-dependent exchange (Thr-L in)
   L-Cysteine [cytosol] + Sodium [extracellular space] + L-Threonine [extracellular space] -> L-Cysteine [extracellular space] + Sodium [cytosol] + L-Threonine [cytosol]
   Genes: SLC1A4 or SLC1A5

427. Amino Acid-Polyamine-Organocation (APC) TCDB:2.A.3.8.1
   L-Cysteine [cytosol] + L-Serine [extracellular space] <-> L-Cysteine [extracellular space] + L-Serine [cytosol]
   Genes: SLC7A5

428. Amino Acid-Polyamine-Organocation (APC) TCDB:2.A.3.8.1
   L-Cysteine [cytosol] + L-Tryptophan [extracellular space] <-> L-Cysteine [extracellular space] + L-Tryptophan [cytosol]
   Genes: SLC7A5

429. Transport of L-Cysteine into the cell and efflux of L-Phenylalanine out of the cell by LAT2 on the basolateral surfaces of kidney and intestine and Amino Acid-Polyamine-Organocation (APC) TCDB:2.A.3.8.1
   L-Cysteine [extracellular space] + L-Phenylalanine [cytosol] <-> L-Cysteine [cytosol] + L-Phenylalanine [extracellular space]
   Genes: SLC7A5

430. Amino Acid-Polyamine-Organocation (APC) TCDB:2.A.3.8.1
   L-Cysteine [extracellular space] + L-Isoleucine [cytosol] <-> L-Cysteine [cytosol] + L-Isoleucine [extracellular space]
   Genes: SLC7A5

431. Y+LAT2 Utilized transport
   L-Cysteine [cytosol] + Sodium [extracellular space] + L-Tryptophan [extracellular space] -> L-Cysteine [extracellular space] + Sodium [cytosol] + L-Tryptophan [cytosol]
   Genes: SLC7A6

432. Y+LAT2 Utilized transport
   L-Cysteine [extracellular space] + Glycine [cytosol] + Sodium [extracellular space] -> L-Cysteine [cytosol] + Glycine [extracellular space] + Sodium [cytosol]
   Genes: SLC7A6

433. Y+LAT2 Utilized transport
   L-Cysteine [cytosol] + Sodium [extracellular space] + L-Tyrosine [extracellular space] -> L-Cysteine [extracellular space] + Sodium [cytosol] + L-Tyrosine [cytosol]
   Genes: SLC7A6

434. Y+LAT2 Utilized transport
   L-Cysteine [extracellular space] + L-Methionine [cytosol] + Sodium [extracellular space] -> L-Cysteine [cytosol] + L-Methionine [extracellular space] + Sodium [cytosol]
   Genes: SLC7A6

435. Y+LAT2 Utilized transport
   L-Cysteine [cytosol] + Sodium [extracellular space] + L-Proline [extracellular space] -> L-Cysteine [extracellular space] + Sodium [cytosol] + L-Proline [cytosol]
   Genes: SLC7A6

436. Y+LAT2 Utilized transport
   L-Cysteine [extracellular space] + Sodium [extracellular space] + L-Tryptophan [cytosol] -> L-Cysteine [cytosol] + Sodium [cytosol] + L-Tryptophan [extracellular space]
   Genes: SLC7A6

437. Y+LAT2 Utilized transport
   L-Cysteine [cytosol] + Sodium [extracellular space] + L-Valine [extracellular space] -> L-Cysteine [extracellular space] + Sodium [cytosol] + L-Valine [cytosol]
   Genes: SLC7A6

438. Y+LAT2 Utilized transport
   L-Cysteine [extracellular space] + Sodium [extracellular space] + L-Phenylalanine [cytosol] -> L-Cysteine [cytosol] + Sodium [cytosol] + L-Phenylalanine [extracellular space]
   Genes: SLC7A6

439. Y+LAT2 Utilized transport
   L-Cysteine [cytosol] + L-Homoserine [extracellular space] + Sodium [extracellular space] -> L-Cysteine [extracellular space] + L-Homoserine [cytosol] + Sodium [cytosol]
   Genes: SLC7A6

440. Y+LAT2 Utilized transport
   L-Cysteine [extracellular space] + Sodium [extracellular space] + L-Tyrosine [cytosol] -> L-Cysteine [cytosol] + Sodium [cytosol] + L-Tyrosine [extracellular space]
   Genes: SLC7A6

441. Y+LAT2 Utilized transport
   L-Cysteine [cytosol] + L-Isoleucine [extracellular space] + Sodium [extracellular space] -> L-Cysteine [extracellular space] + L-Isoleucine [cytosol] + Sodium [cytosol]
   Genes: SLC7A6

442. Y+LAT2 Utilized transport
   L-Cysteine [extracellular space] + L-Homoserine [cytosol] + Sodium [extracellular space] -> L-Cysteine [cytosol] + L-Homoserine [extracellular space] + Sodium [cytosol]
   Genes: SLC7A6

443. Amino Acid-Polyamine-Organocation (APC) TCDB:2.A.3.8.15
   L-Cysteine [cytosol] + L-Lysine [extracellular space] -> L-Cysteine [extracellular space] + L-Lysine [cytosol]
   Genes: SLC7A9

444. Y+LAT2 Utilized transport
   L-Cysteine [extracellular space] + L-Isoleucine [cytosol] + Sodium [extracellular space] -> L-Cysteine [cytosol] + L-Isoleucine [extracellular space] + Sodium [cytosol]
   Genes: SLC7A6

445. Amino Acid-Polyamine-Organocation (APC) TCDB:2.A.3.8.15
   L-Cysteine [cytosol] + Ornithine [extracellular space] -> L-Cysteine [extracellular space] + Ornithine [cytosol]
   Genes: SLC7A9

446. Y+LAT2 Utilized transport
   L-Cysteine [extracellular space] + Sodium [extracellular space] + Ornithine [cytosol] -> L-Cysteine [cytosol] + Sodium [cytosol] + Ornithine [extracellular space]
   Genes: SLC7A6

447. Amino Acid-Polyamine-Organocation (APC) TCDB:2.A.3.8.15
   L-Cysteine [cytosol] + L-Histidine [extracellular space] -> L-Cysteine [extracellular space] + L-Histidine [cytosol]
   Genes: SLC7A9

448. Transport of L-Cysteine into the cell coupled with co-transport with Sodium and counter transport with proton by SNAT5 transporter.
   L-Cysteine [extracellular space] + H+ [cytosol] + Sodium [extracellular space] <-> L-Cysteine [cytosol] + H+ [extracellular space] + Sodium [cytosol]
   Genes: SLC38A5

449. L-cysteine/L-glutamine reversible exchanger
   L-Cysteine [extracellular space] + L-Glutamine [cytosol] <-> L-Cysteine [cytosol] + L-Glutamine [extracellular space]
   Genes: (SLC3A2 and SLC7A10) or (SLC7A5 and SLC3A2)

450. L-serine/L-cysteine Na-dependent exchange (Ser-L in)
   L-Cysteine [cytosol] + Sodium [extracellular space] + L-Serine [extracellular space] -> L-Cysteine [extracellular space] + Sodium [cytosol] + L-Serine [cytosol]
   Genes: SLC1A4 or SLC1A5

451. L-cysteine/L-glutamine Na-dependent exchange (Cys-L in)
   L-Cysteine [extracellular space] + L-Glutamine [cytosol] + Sodium [extracellular space] -> L-Cysteine [cytosol] + L-Glutamine [extracellular space] + Sodium [cytosol]
   Genes: SLC1A5

452. Amino Acid-Polyamine-Organocation (APC) TCDB:2.A.3.8.1
   L-Cysteine [cytosol] + L-Methionine [extracellular space] <-> L-Cysteine [extracellular space] + L-Methionine [cytosol]
   Genes: SLC7A5

453. L-cysteine reversible transport via sodium symport
   L-Cysteine [extracellular space] + Sodium [extracellular space] -> L-Cysteine [cytosol] + Sodium [cytosol]
   Genes: SLC6A14 or SLC38A2 or (SLC6A19 and CLTRN) or (SLC6A19 and ACE2)

454. Amino Acid-Polyamine-Organocation (APC) TCDB:2.A.3.8.1
   L-Cysteine [cytosol] + L-Tyrosine [extracellular space] <-> L-Cysteine [extracellular space] + L-Tyrosine [cytosol]
   Genes: SLC7A5

455. L-cysteine/L-threonine Na-dependent exchange (Cys-L in)
   L-Cysteine [extracellular space] + Sodium [extracellular space] + L-Threonine [cytosol] -> L-Cysteine [cytosol] + Sodium [cytosol] + L-Threonine [extracellular space]
   Genes: SLC1A4 or SLC1A5

456. Amino Acid-Polyamine-Organocation (APC) TCDB:2.A.3.8.1
   L-Cysteine [extracellular space] + L-Leucine [cytosol] <-> L-Cysteine [cytosol] + L-Leucine [extracellular space]
   Genes: SLC7A5

457. Amino Acid-Polyamine-Organocation (APC) TCDB:2.A.3.8.1
   L-Cysteine [extracellular space] + L-Proline [cytosol] <-> L-Cysteine [cytosol] + L-Proline [extracellular space]
   Genes: SLC7A5

458. Amino Acid-Polyamine-Organocation (APC) TCDB:2.A.3.8.1
   L-Cysteine [extracellular space] + L-Valine [cytosol] <-> L-Cysteine [cytosol] + L-Valine [extracellular space]
   Genes: SLC7A5

459. Amino Acid-Polyamine-Organocation (APC) TCDB:2.A.3.8.1
   L-Cysteine [extracellular space] + L-Threonine [cytosol] <-> L-Cysteine [cytosol] + L-Threonine [extracellular space]
   Genes: SLC7A5

460. Amino Acid-Polyamine-Organocation (APC) TCDB:2.A.3.8.1
   L-Cysteine [extracellular space] + L-Homoserine [cytosol] <-> L-Cysteine [cytosol] + L-Homoserine [extracellular space]
   Genes: SLC7A5

461. Y+LAT2 Utilized transport
   L-Cysteine [cytosol] + Glycine [extracellular space] + Sodium [extracellular space] -> L-Cysteine [extracellular space] + Glycine [cytosol] + Sodium [cytosol]
   Genes: SLC7A6

462. Transport of L-Cysteine into the intestinal cells by ATB0 transporter
   Chloride [extracellular space] + L-Cysteine [extracellular space] + 2 Sodium [extracellular space] -> Chloride [cytosol] + L-Cysteine [cytosol] + 2 Sodium [cytosol]
   Genes: SLC6A14

463. Y+LAT2 Utilized transport
   L-Cysteine [cytosol] + L-Methionine [extracellular space] + Sodium [extracellular space] -> L-Cysteine [extracellular space] + L-Methionine [cytosol] + Sodium [cytosol]
   Genes: SLC7A6

464. Y+LAT2 Utilized transport
   L-Cysteine [extracellular space] + L-Leucine [cytosol] + Sodium [extracellular space] -> L-Cysteine [cytosol] + L-Leucine [extracellular space] + Sodium [cytosol]
   Genes: SLC7A6

465. Y+LAT2 Utilized transport
   L-Cysteine [cytosol] + Sodium [extracellular space] + L-Phenylalanine [extracellular space] -> L-Cysteine [extracellular space] + Sodium [cytosol] + L-Phenylalanine [cytosol]
   Genes: SLC7A6

466. Y+LAT2 Utilized transport
   L-Cysteine [extracellular space] + Sodium [extracellular space] + L-Proline [cytosol] -> L-Cysteine [cytosol] + Sodium [cytosol] + L-Proline [extracellular space]
   Genes: SLC7A6

467. Y+LAT2 Utilized transport
   L-Cysteine [cytosol] + L-Leucine [extracellular space] + Sodium [extracellular space] -> L-Cysteine [extracellular space] + L-Leucine [cytosol] + Sodium [cytosol]
   Genes: SLC7A6

468. Y+LAT2 Utilized transport
   L-Cysteine [extracellular space] + Sodium [extracellular space] + L-Valine [cytosol] -> L-Cysteine [cytosol] + Sodium [cytosol] + L-Valine [extracellular space]
   Genes: SLC7A6

469. Amino Acid-Polyamine-Organocation (APC) TCDB:2.A.3.8.15
   L-Citrulline [extracellular space] + L-Cysteine [cytosol] -> L-Citrulline [cytosol] + L-Cysteine [extracellular space]
   Genes: SLC7A9

470. Y+LAT2 Utilized transport
   L-Citrulline [cytosol] + L-Lysine [extracellular space] <-> L-Citrulline [extracellular space] + L-Lysine [cytosol]
   Genes: SLC7A6

471. Y+LAT2 Utilized transport
   L-Citrulline [cytosol] + L-Histidine [extracellular space] <-> L-Citrulline [extracellular space] + L-Histidine [cytosol]
   Genes: SLC7A6

472. Amino Acid-Polyamine-Organocation (APC) TCDB:2.A.3.8.15
   L-Citrulline [extracellular space] + Glycine [cytosol] -> L-Citrulline [cytosol] + Glycine [extracellular space]
   Genes: SLC7A9

473. Y+LAT2 Utilized transport
   L-Citrulline [cytosol] + Glycine [extracellular space] + Sodium [extracellular space] -> L-Citrulline [extracellular space] + Glycine [cytosol] + Sodium [cytosol]
   Genes: SLC7A6